Ethylene biosynthesis via S-adenosyl-L-methionine in Solanum lycopersicum (Tomato) (Lycopersicon esculentum)

Class: Alkene biosynthesis

Sub-pathway: ethylene from S-adenosyl-L-methionine
Step 1 of 2: 1-aminocyclopropane-1-carboxylate synthase 2, gene ACS2, UniProt P18485, EC 4.4.1.14
  S-adenosyl-L-methionine = 1-aminocyclopropane-1-carboxylate + S-methyl-5'-thioadenosine + H(+) [RHEA:21744]
  Cofactors: pyridoxal 5'-phosphate
Step 1 of 2: 1-aminocyclopropane-1-carboxylate synthase 3, gene ACS3, UniProt Q42881, EC 4.4.1.14
  S-adenosyl-L-methionine = 1-aminocyclopropane-1-carboxylate + S-methyl-5'-thioadenosine + H(+) [RHEA:21744]
  Cofactors: pyridoxal 5'-phosphate
  Function: Catalyzes the formation of 1-aminocyclopropane-1-carboxylate, a direct precursor of ethylene in higher plants.
Step 1 of 2: 1-aminocyclopropane-1-carboxylate synthase 4, gene ACS4, UniProt P29535, EC 4.4.1.14
  S-adenosyl-L-methionine = 1-aminocyclopropane-1-carboxylate + S-methyl-5'-thioadenosine + H(+) [RHEA:21744]
  Cofactors: pyridoxal 5'-phosphate
  Function: Catalyzes the formation of 1-aminocyclopropane-1-carboxylate, a direct precursor of ethylene in higher plants.
Step 2 of 2: 1-aminocyclopropane-1-carboxylate oxidase 1, gene ACO1, UniProt P05116, EC 1.14.17.4
  1-aminocyclopropane-1-carboxylate + L-ascorbate + O2 = ethene + L-dehydroascorbate + hydrogen cyanide + CO2 + 2 H2O [RHEA:23640]
  Cofactors: Fe cation
Step 2 of 2: 1-aminocyclopropane-1-carboxylate oxidase 2, gene ACO2, UniProt P07920, EC 1.14.17.4
  1-aminocyclopropane-1-carboxylate + L-ascorbate + O2 = ethene + L-dehydroascorbate + hydrogen cyanide + CO2 + 2 H2O [RHEA:23640]
  Cofactors: Fe cation
Step 2 of 2: 1-aminocyclopropane-1-carboxylate oxidase 4, gene ACO4, UniProt P24157, EC 1.14.17.4
  1-aminocyclopropane-1-carboxylate + L-ascorbate + O2 = ethene + L-dehydroascorbate + hydrogen cyanide + CO2 + 2 H2O [RHEA:23640]
  Cofactors: Fe cation
